Organism: Schizosaccharomyces pombe
Source: Gene Ontology annotations (PomBase)

Targets (3):
- tef102 (SPAC23A1.10), translation elongation factor EF-1 alpha Ef1a-b: target of protein-lysine N-methyltransferase activity, orthology
- tef103 (SPBC839.15c), translation elongation factor EF-1 alpha Ef1a-c: target of protein-lysine N-methyltransferase activity, orthology
- tef101 (SPCC794.09c), translation elongation factor EF-1 alpha Ef1a-a: target of protein-lysine N-methyltransferase activity, orthology

Protein: efm4
Regulator gene: SPBC839.14c, methyltransferase Efm4
